Pathway figure: Engineering of Synthetic Microbial Consortia for Sustainable Management of Wastewater and Polyethylene Terephthalate: A Comprehensive Review
Paper: Engineering of Synthetic Microbial Consortia for Sustainable Management of Wastewater and Polyethylene Terephthalate: A Comprehensive Review. Yiqun Zhou, et al. Int J Mol Sci. 2025 Dec;26(23). PMC12692444, F2
Candidate Homo sapiens genes, from OCR of the figure and alias matching: DESI1, SLC35G1, HADHA, PLAT, DCD, FLVCR1

Caption: Plastic degradation pathway through PETase and MHETase
